EC 1.4.1.25: L-arginine dehydrogenase (BRENDA)
Reaction: L-arginine + H2O + NAD(P)+ = 5-guanidino-2-oxopentanoate + NH3 + NAD(P)H + H+
Class: Oxidoreductases > Acting on the CH-NH2 group of donors > With NAD+ or NADP+ as acceptor
Synonyms: anabolic L-arginine dehydrogenase, dauB, NAD(P)H-dependent anabolic L-arginine dehydrogenase
MetaCyc pathways: D-arginine degradation

Li, C.; Lu, C.D. Arginine racemization by coupled catabolic and anabolic dehydrogenases (2009), Proc. Natl. Acad. Sci. USA, 106, 906-911.
Organisms: Pseudomonas aeruginosa, Pseudomonas aeruginosa DSM 22644
Protein: dauB (Q9HXE4) [Pseudomonas aeruginosa, Pseudomonas aeruginosa DSM 22644]
Substrates and products: 5-guanidino-2-oxopentanoate + NH3 + NAD(P)H + H+ -> L-arginine + H2O + NAD(P)+ (DauB uses 2-ketoarginine and ammonia derived from D-arginine in the DauA-catalyzed reaction) [Pseudomonas aeruginosa, Pseudomonas aeruginosa DSM 22644]; L-arginine + H2O + NAD(P)+ <=> 5-guanidino-2-oxopentanoate + NH3 + NAD(P)H + H+ [Pseudomonas aeruginosa, Pseudomonas aeruginosa DSM 22644]; no substantial reaction with D-arginine [Pseudomonas aeruginosa, Pseudomonas aeruginosa DSM 22644]
Function: physiological function (strains with a lesion at DauA or DauB genes fail to use D-arginine as sole carbon source. Growth complementation of an L-arginine auxotroph by D-arginine is abolished by a lesion at DauA or DauB. Presence of D-arginine induces L-arginine-specific genes in the parental strain PAO1 but not in its dauA or dauB mutants. DauA catalyzes oxidative deamination of D-arginine into 2-ketoarginine and ammonia, and DauB is able to use 2-ketoarginine and ammonia as substrates and convert them into L-arginine in the presence of NADPH or NADH) [Pseudomonas aeruginosa]
Expression: up-regulated (expression of the DauBAR operon is highly induced in presence of D-arginine) [Pseudomonas aeruginosa]
Cloning: expression in Escherichia coli [Pseudomonas aeruginosa]
Names used: dauB [Pseudomonas aeruginosa]; NAD(P)H-dependent anabolic L-arginine dehydrogenase [Pseudomonas aeruginosa]